Pathway figure: Next-Generation Sequencing Analysis Reveals Differential Expression Profiles of MiRNA-mRNA Target Pairs in KSHV-Infected Cells
Paper: Next-Generation Sequencing Analysis Reveals Differential Expression Profiles of MiRNA-mRNA Target Pairs in KSHV-Infected Cells. Coralie Viollet, et al. PLoS One. 2015;10(5):e0126439. PMC4420468, Fig 6
Automatic matches of the figure's words to Homo sapiens gene names (unchecked): SH3GL1, SH3GLB2, IRAK2, LIF, LEF1, WNT7B, PDGFB, TGFB3, IL6, FMO4, HIP1, GAK, TFRC, ITGAV, TCF4, XPO1, KPNA3, ARRB1, NEDD4, NCOA3, PLCB2

Caption: A total of 17 miRNAs and 28 mRNA targets are involved in the super pathway entitled ‘Pathogen-Influenced Signaling’. Only experimentally validated and highly predicted targets are presented here. The top part shows the up-regulated miRNAs and respective down-regulated targets. The bottom part shows the down-regulated miRNAs and respective up-regulated targets. The intensity of colors represents the extent of the up-regulation or down-regulation, in red and green respectively.
